Reaction: (2E)-pristenoyl-CoA + H2O = 3(R)-Hydroxy-Pristanoyl Coenzyme A
Mass and charge balanced.

The same reaction in each source database:
- BiGG: 3(R)-Hydroxy-Pristanoyl Coenzyme A = H2O H2O + Trans-2,3-Dehydropristanoyl Coenzyme A
- VMH: Water + trans-2,3-dehydropristanoyl-CoA => 3(R)-hydroxy-pristanoyl-CoA

Names: Enoyl Coenzyme A Hydratase

Source identifiers: BiGG RE3081X, VMH RE3081X
MetaNetX MNXR162489
